NRAS mutant skin cell lines mutations in the TLR3 Cascade pathway
HitWalker2: visual analytics for precision medicine and beyond. Daniel Bottomly, et al. Bioinformatics. 2016 Apr 15;32(8):1253-1255. PMC4824131, F1

NRAS mutant skin cell lines mutations in the TLR3 Cascade pathway. The set of cell lines with NRAS mutations in the exome data was first retrieved and subsetted to only those cell lines derived from skin. Drug treatment data were used to identify MAPK7 as the most frequently perturbed gene target (GeneScore). The user can then explore the mutational burden of the pathways containing MAPK7, in this example, the Toll-Like Receptor 3 Cascade pathway from Reactome

Text mining of the figure suggests these Homo sapiens genes: NRAS, IL6, RPS6KA5, NFKBIA, MAP2K7, MAPK14, RPS6KA2, MAPKAPK3, MAP2K6, IL6R, IRAK2, MAP3K7
